nodulation protein A
KEGG ortholog K14658
Symbol: nodA
EC: 2.3.1.-

## Modules
* Nodulation (M00664)

## Functional classification
* KEGG Orthology (KO) > Not Included in Pathway or Brite > Unclassified: metabolism > Enzymes with EC numbers

## References
* Rohrig H et al. Biosynthesis of lipooligosaccharide nodulation factors: Rhizobium NodA protein is involved in N-acylation of the chitooligosaccharide backbone. Proc Natl Acad Sci U S A 91:3122-6 (1994) PMID:8159714
